GBX2 (gastrulation brain homeobox 2)
Homo sapiens, TRRUST v2

Content: regulatory links found by sentence-based text mining and checked by hand

Activated targets (1):
- IL6 (interleukin 6): PMID 10690529
